MNXR203269: reaction in the MetaNetX namespace

Reaction: S-adenosyl-L-homocysteine + H(+) + N-methyl-dopamine = S-adenosyl-L-methionine + dopamine
Mass and charge balanced.
Compounds:
- S-adenosyl-L-homocysteine (MNXM1102167; chebi:57856), C14H20N6O5S, charge 0, SMILES NC1=NC=NC2=C1N=CN2[C@@H]1O[C@H](CSCC[C@H]([NH3+])C(=O)[O-])[C@@H](O)[C@H]1O
- H(+) (MNXM1; mnx:PROTON), H, charge 1, SMILES [H+]
- N-methyl-dopamine (MNXM52354; chebi:231771), C9H14NO2, charge 1, SMILES C[NH2+]CCC1=CC(O)=C(O)C=C1
- S-adenosyl-L-methionine (MNXM1363767; chebi:59789), C15H23N6O5S, charge 1, SMILES C[S+](CC[C@H]([NH3+])C(=O)[O-])C[C@H]1O[C@@H](N2C=NC3=C2N=CN=C3N)[C@H](O)[C@@H]1O
- dopamine (MNXM205; chebi:59905), C8H12NO2, charge 1, SMILES [NH3+]CCC1=CC=C(O)C(O)=C1

The same reaction in each source database:
- Rhea 80995: dopamine + S-adenosyl-L-methionine = N-methyl-dopamine + S-adenosyl-L-homocysteine + H(+)
